Organism: Cupriavidus pinatubonensis (strain JMP 134 / LMG 1197) (Cupriavidus necator (strain JMP 134))

Member: D-(-)-3-hydroxybutyrate oligomer hydrolase, gene Reut_A1981, UniProt Q46ZT8, EC 3.1.1.22
  (3R)-hydroxybutanoate dimer + H2O = 2 (R)-3-hydroxybutanoate + H(+) [RHEA:10172]
  Location: Secreted
  Function: Participates in the degradation of poly-3-hydroxybutyrate (PHB). It works downstream of poly(3-hydroxybutyrate) depolymerase, hydrolyzing D(-)-3-hydroxybutyrate oligomers of various length (3HB-oligomers) into 3HB-monomers.
  Evidence for the pathway: by sequence model

Pathway: butanoate metabolism (lipid metabolism) in Cupriavidus pinatubonensis (strain JMP 134 / LMG 1197) (Cupriavidus necator (strain JMP 134)).
